Curated chemical-gene interactions, Comparative Toxicogenomics Database
Organism: Homo sapiens

The compound results in increased expression of mRNA:
- DDIT3, GADD45G, MIR1181, MIR1183, MIR1202, MIR1228, MIR1234, MIR1238, MIR1246, MIR1268A, MIR1287, MIR1290, MIR1305, MIR15A, MIR17, MIR18A, MIR18B, MIR1914, MIR1915, MIR1973, MIR20B, MIR21, MIR22, MIR29A, MIR320A, MIR340, MIR372, MIR378A, MIR421, MIR425, MIR431, MIR452, MIR454, MIR494, MIR500A, MIR545, MIR572, MIR574, MIR575, MIR630, MIR638, MIR660, MIR663A, MIR7-1, MIR744, MIR762, MIR874, MIR887, MIR93, MIR939, MIR940, MIRLET7B (PMID 24857880)
- CDKN1A, LIG4, MDM2, RPA2, TP53BP1 (PMID 32905825)

The compound results in decreased expression of mRNA:
- BRCA1, CHEK1, CIDEA, EXO1, FANCG, FEN1, IP6K3, LIG1, MSH2, PCNA, RAD18, RAD51, RPA1, TP73, TREX1, UNG, XRCC2, XRCC3 (PMID 24857880)
- BLM, BRCC3, CCND3, CCNE2, CDK1, CDK2, HDAC2, POLD3, PRKDC, RAD54B, RRM2, TP53, XRCC5, XRCC6 (PMID 32905825)
- OGG1 (PMID 16112689)

The compound results in decreased expression of protein:
- RAD51, XRCC5, XRCC6 (PMID 33847444)
- FANCG, RAD18 (PMID 24857880)
- MCM8 (PMID 32433928)
- OGG1 (PMID 16112689)

The compound results in increased expression of protein:
- CREB1, H2AX (PMID 32433928)
- CYP2E1 (PMID 33847444)

The compound binds to protein:
- ALB (PMID 11697451)

The compound results in decreased methylation of protein:
- H3-4 (PMID 17468514)

The compound affects the expression of protein:
- TP53 (PMID 32905825)

The compound binds to gene:
- TP53 (PMID 12376482)

Interactions in context:
- TP53 protein inhibits the reaction [the compound results in decreased expression of BLM mRNA] (PMID 32905825)
- TP53 protein inhibits the reaction [the compound results in decreased expression of BRCA1 mRNA] (PMID 32905825)
- TP53 protein inhibits the reaction [the compound results in decreased expression of BRCC3 mRNA] (PMID 32905825)
- TP53 protein inhibits the reaction [the compound results in decreased expression of CCND3 mRNA] (PMID 32905825)
- TP53 protein inhibits the reaction [the compound results in decreased expression of CCNE2 mRNA] (PMID 32905825)
- TP53 protein inhibits the reaction [the compound results in decreased expression of CDK1 mRNA] (PMID 32905825)
- TP53 protein inhibits the reaction [the compound results in decreased expression of CDK2 mRNA] (PMID 32905825)
- TP53 protein inhibits the reaction [the compound results in increased expression of CDKN1A mRNA] (PMID 32905825)
- Acetylcysteine inhibits the reaction [the compound results in increased expression of CREB1 protein] (PMID 32433928)
- CREB1 protein affects the reaction [the compound results in increased expression of MIR630 mRNA] (PMID 32433928)
- CYP1A2 protein affects the metabolism of the compound (PMID 2655891)
- CYP1A2 protein results in increased activity of the compound (PMID 15450435)
- CYP1A2 protein results in increased hydroxylation of and results in increased activity of the compound (PMID 16988941)
- [furafylline results in decreased activity of CYP1A2 protein] which results in decreased susceptibility to the compound (PMID 23898916)
- CYP2A13 protein results in increased hydroxylation of and results in increased activity of the compound (PMID 16988941)
- allyl sulfide inhibits the reaction [the compound results in increased expression of CYP2E1 protein] (PMID 33847444)
- [Propolis co-treated with allyl sulfide] inhibits the reaction [the compound results in increased expression of CYP2E1 protein] (PMID 33847444)
- Propolis inhibits the reaction [the compound results in increased expression of CYP2E1 protein] (PMID 33847444)
- CYP2S1 protein results in increased reduction of the compound analog (PMID 23682735)
- TP53 protein inhibits the reaction [the compound results in decreased expression of FEN1 mRNA] (PMID 32905825)
- Acetylcysteine inhibits the reaction [the compound results in increased expression of H2AX protein] (PMID 32433928)
- Propolis inhibits the reaction [the compound results in increased expression of H2AX protein] (PMID 33847444)
- TP53 protein inhibits the reaction [the compound results in increased expression of H2AX protein] (PMID 32905825)
- [2-amino-1-methyl-6-phenylimidazo(4,5-b)pyridine co-treated with the compound co-treated with Benzo(a)pyrene co-treated with Tetrachlorodibenzodioxin] results in decreased methylation of H3-4 protein (PMID 17468514)
- TP53 protein inhibits the reaction [the compound results in decreased expression of HDAC2 mRNA] (PMID 32905825)
- [NAT1 polymorphism results in increased susceptibility to the compound] which results in increased mutagenesis of HPRT1 gene (PMID 22114069)
- NAT2 polymorphism affects the reaction [the compound results in increased mutagenesis of HPRT1 gene] (PMID 36040704)
- [2-amino-1-methyl-6-phenylimidazo(4,5-b)pyridine co-treated with the compound co-treated with Benzo(a)pyrene] affects the localization of KDM1A protein (PMID 17468514)
- TP53 protein inhibits the reaction [the compound results in increased expression of LIG4 mRNA] (PMID 32905825)
- Acetylcysteine inhibits the reaction [the compound results in decreased expression of MCM8 protein] (PMID 32433928)
- TP53 protein inhibits the reaction [the compound results in increased expression of MDM2 mRNA] (PMID 32905825)
- Acetylcysteine inhibits the reaction [the compound results in increased expression of MIR630 mRNA] (PMID 32433928)
- MPO protein affects the metabolism of the compound (PMID 9288889)
- NAT1 mRNA alternative form affects the susceptibility to the compound (PMID 21837760)
- NAT1 polymorphism results in increased susceptibility to the compound (PMID 22114069)
- NAT1 protein polymorphism results in increased acetylation of the compound (PMID 22010219)
- NAT1 protein polymorphism results in increased susceptibility to the compound (PMID 22010219)
- NAT1 protein results in increased acetylation of the compound (PMID 12088197, 22010219)
- NAT1 protein results in increased activity of the compound (PMID 15450435)
- NAT2 gene polymorphism affects the susceptibility to the compound (PMID 29180287)
- NAT2 protein results in increased acetylation of the compound (PMID 12222688)
- NAT2 protein results in increased activity of the compound (PMID 15450435)
- NAT2 protein results in increased metabolism of the compound (PMID 33136180)
- Propolis inhibits the reaction [the compound results in decreased expression of OGG1 protein] (PMID 33847444)
- TP53 protein inhibits the reaction [the compound results in decreased expression of POLD3 mRNA] (PMID 32905825)
- TP53 protein inhibits the reaction [the compound results in decreased expression of PRKDC mRNA] (PMID 32905825)
- PTGS1 protein results in increased metabolism of the compound (PMID 11159734)
- PTGS2 protein results in increased metabolism of the compound (PMID 11159734)
- Acetylcysteine inhibits the reaction [the compound results in decreased expression of RAD18 protein] (PMID 32433928)
- Propolis inhibits the reaction [the compound results in decreased expression of RAD51 protein] (PMID 33847444)
- TP53 protein inhibits the reaction [the compound results in decreased expression of RAD51 mRNA] (PMID 32905825)
- TP53 protein inhibits the reaction [the compound results in decreased expression of RAD54B mRNA] (PMID 32905825)
- TP53 protein inhibits the reaction [the compound results in increased expression of RPA2 mRNA] (PMID 32905825)
- TP53 protein inhibits the reaction [the compound results in decreased expression of RRM2 mRNA] (PMID 32905825)
- the compound inhibits the reaction [SLC22A1 protein results in increased import of Tetraethylammonium] (PMID 27450509)
- the compound inhibits the reaction [SLCO1B1 protein results in increased import of estrone sulfate] (PMID 27450509)
- the compound inhibits the reaction [SULT1A1 protein results in increased sulfation of Estradiol] (PMID 17433394)
- Acetylcysteine affects the reaction [the compound affects the expression of TP53 protein] (PMID 32905825)
- TP53 protein affects the susceptibility to the compound (PMID 11804609)
- TP53 protein inhibits the reaction [the compound results in decreased expression of XRCC5 mRNA] (PMID 32905825)
- TP53 protein inhibits the reaction [the compound results in decreased expression of XRCC6 mRNA] (PMID 32905825)
- TP53 protein inhibits the reaction [the compound results in increased expression of TP53BP1 mRNA] (PMID 32905825)
- [Alamethicin results in increased activity of UGT1A4 protein] which results in increased glucuronidation of the compound (PMID 17080401)
- hecogenin inhibits the reaction [UGT1A4 protein binds to and results in increased glucuronidation of the compound] (PMID 17080401)
- UGT1A4 protein binds to and results in increased glucuronidation of the compound (PMID 17080401)
- UGT1A4 protein results in increased glucuronidation of the compound (PMID 15840509)
- [Alamethicin results in increased activity of UGT1A9 protein] which affects the glucuronidation of the compound (PMID 17080401)
- UGT1A9 protein results in increased glucuronidation of the compound (PMID 15840509)
- Propolis inhibits the reaction [the compound results in decreased expression of XRCC5 protein] (PMID 33847444)
- Propolis inhibits the reaction [the compound results in decreased expression of XRCC6 protein] (PMID 33847444)

Effects on cell and tissue processes:
- the compound results in decreased cell population proliferation, in Hep G2 Cells (PMID 24857880)
- the compound metabolite results in decreased cellular metabolic process, in Hep G2 Cells (PMID 33847444)
- the compound metabolite results in decreased cellular metabolic process, in Liver, Cell Line (PMID 33847444)
- the compound results in decreased cellular metabolic process, in Hep G2 Cells (PMID 32905825, 33847444)
- the compound results in decreased cellular metabolic process, in Hepatocytes, Cell Line (PMID 32905825)
- allyl sulfide inhibits the reaction [the compound results in decreased cellular metabolic process], in Hep G2 Cells (PMID 33847444)
- [Propolis co-treated with allyl sulfide] inhibits the reaction [the compound results in decreased cellular metabolic process], in Hep G2 Cells (PMID 33847444)
- Propolis inhibits the reaction [the compound metabolite results in decreased cellular metabolic process], in Hep G2 Cells (PMID 33847444)
- Propolis inhibits the reaction [the compound metabolite results in decreased cellular metabolic process], in Liver, Cell Line (PMID 33847444)
- Propolis inhibits the reaction [the compound results in decreased cellular metabolic process], in Hep G2 Cells (PMID 33847444)
- TP53 protein inhibits the reaction [the compound results in decreased cellular metabolic process], in Hep G2 Cells (PMID 32905825)
- TP53 protein inhibits the reaction [the compound results in decreased cellular metabolic process], in Hepatocytes, Cell Line (PMID 32905825)
- the compound metabolite results in increased cellular response to DNA damage stimulus, in Hep G2 Cells (PMID 33847444)
- the compound metabolite results in increased cellular response to DNA damage stimulus, in Liver, Cell Line (PMID 33847444)
- the compound results in increased cellular response to DNA damage stimulus, in Hep G2 Cells (PMID 24857880, 32433928, 33847444)
- the compound results in increased cellular response to DNA damage stimulus, in Liver, Cell Line (PMID 32433928)
- the compound results in increased cellular response to DNA damage stimulus, in Liver, Cell Line, Tumor (PMID 32433928)
- Acetylcysteine inhibits the reaction [the compound results in increased cellular response to DNA damage stimulus], in Liver, Cell Line, Tumor (PMID 32433928)
- Acetylcysteine inhibits the reaction [the compound results in increased cellular response to DNA damage stimulus], in Hep G2 Cells (PMID 32433928)
- Propolis inhibits the reaction [the compound metabolite results in increased cellular response to DNA damage stimulus], in Hep G2 Cells (PMID 33847444)
- Propolis inhibits the reaction [the compound metabolite results in increased cellular response to DNA damage stimulus], in Liver, Cell Line (PMID 33847444)
- Propolis inhibits the reaction [the compound results in increased cellular response to DNA damage stimulus], in Hep G2 Cells (PMID 33847444)
- the compound results in decreased DNA repair, in Hep G2 Cells (PMID 32433928)
- the compound results in decreased DNA repair, in Liver, Cell Line, Tumor (PMID 32433928)
- MCM8 protein inhibits the reaction [the compound results in decreased DNA repair], in Hep G2 Cells (PMID 32433928)
- MCM8 protein inhibits the reaction [the compound results in decreased DNA repair], in Liver, Cell Line, Tumor (PMID 32433928)
- MIR630 mRNA affects the reaction [the compound results in decreased DNA repair], in Hep G2 Cells (PMID 32433928)
- MIR630 mRNA affects the reaction [the compound results in decreased DNA repair], in Liver, Cell Line, Tumor (PMID 32433928)
- RAD18 protein inhibits the reaction [the compound results in decreased DNA repair], in Hep G2 Cells (PMID 32433928)
- RAD18 protein inhibits the reaction [the compound results in decreased DNA repair], in Liver, Cell Line, Tumor (PMID 32433928)
- [the compound affects mitotic cell cycle process] which results in decreased G2/M transition of mitotic cell cycle, in Hep G2 Cells (PMID 32905825)
- [the compound affects mitotic cell cycle process] which results in increased G2/M transition of mitotic cell cycle, in Hepatocytes, Cell Line (PMID 32905825)
- the compound results in decreased homologous recombination, in Hep G2 Cells (PMID 32905825, 33847444)
- the compound results in decreased homologous recombination, in Hepatocytes, Cell Line (PMID 32905825)
- Propolis inhibits the reaction [the compound results in decreased homologous recombination], in Hep G2 Cells (PMID 33847444)
- TP53 protein inhibits the reaction [the compound results in decreased homologous recombination], in Hep G2 Cells (PMID 32905825)
- TP53 protein inhibits the reaction [the compound results in decreased homologous recombination], in Hepatocytes, Cell Line (PMID 32905825)
- the compound affects mitotic cell cycle process, in Hep G2 Cells (PMID 32905825)
- the compound affects mitotic cell cycle process, in Hepatocytes, Cell Line (PMID 32905825)
- [the compound affects mitotic cell cycle process] which results in decreased mitotic G1 phase, in Hepatocytes, Cell Line (PMID 32905825)
- [the compound affects mitotic cell cycle process] which results in increased mitotic S phase, in Hep G2 Cells (PMID 32905825)
- [the compound affects mitotic cell cycle process] which results in increased mitotic S phase, in Hepatocytes, Cell Line (PMID 32905825)
- the compound affects reactive oxygen species metabolic process, in Liver, Cell Line (PMID 32433928)
- the compound affects reactive oxygen species metabolic process, in Liver, Cell Line, Tumor (PMID 32433928)
- the compound affects reactive oxygen species metabolic process, in Hep G2 Cells (PMID 32433928, 33847444)
- [the compound affects reactive oxygen species metabolic process] which results in increased abundance of Reactive Oxygen Species, in Liver, Cell Line (PMID 32433928)
- [the compound affects reactive oxygen species metabolic process] which results in increased abundance of Reactive Oxygen Species, in Liver, Cell Line, Tumor (PMID 32433928)
- [the compound affects reactive oxygen species metabolic process] which results in increased abundance of Reactive Oxygen Species, in Hep G2 Cells (PMID 32433928, 33847444)
- Acetylcysteine inhibits the reaction [[the compound affects reactive oxygen species metabolic process] which results in increased abundance of Reactive Oxygen Species], in Liver, Cell Line (PMID 32433928)
- Acetylcysteine inhibits the reaction [[the compound affects reactive oxygen species metabolic process] which results in increased abundance of Reactive Oxygen Species], in Liver, Cell Line, Tumor (PMID 32433928)
- Acetylcysteine inhibits the reaction [[the compound affects reactive oxygen species metabolic process] which results in increased abundance of Reactive Oxygen Species], in Hep G2 Cells (PMID 32433928)
- Propolis inhibits the reaction [[the compound affects reactive oxygen species metabolic process] which results in increased abundance of Reactive Oxygen Species], in Hep G2 Cells (PMID 33847444)

Compound: 4-biphenylamine (MeSH C006757)
